lysophospholipid acyltransferase
KEGG ortholog K13519
Symbol: LPT1, ALE1
EC: 2.3.1.51, 2.3.1.23, 2.3.1.-

Reactions catalysed
* Acyl-CoA + 1-Acyl-sn-glycero-3-phosphocholine <=> CoA + Phosphatidylcholine (R01318)
* Phosphatidate + CoA <=> 1-Acyl-sn-glycerol 3-phosphate + Acyl-CoA (R02241)
* Acetyl-CoA + 1-Organyl-2-lyso-sn-glycero-3-phosphocholine <=> CoA + 2-Acetyl-1-alkyl-sn-glycero-3-phosphocholine (R03437)
* Phosphatidylethanolamine + CoA <=> 1-Acyl-sn-glycero-3-phosphoethanolamine + Acyl-CoA (R04480)
* Acyl-CoA + 1-Acylglycerophosphoinositol <=> CoA + 1-Phosphatidyl-D-myo-inositol (R09034)
* Acyl-CoA + 1-Acyl-sn-glycero-3-phosphoserine <=> CoA + Phosphatidylserine (R09035)
* Acyl-CoA + 1-Acyl-sn-glycero-3-phosphoglycerol <=> CoA + Phosphatidylglycerol (R09036)
* Acyl-[acyl-carrier protein] + 1-Acyl-sn-glycerol 3-phosphate <=> Acyl-carrier protein + Phosphatidate (R09381)

Pathways
* Glycerolipid metabolism (map00561)
* Glycerophospholipid metabolism (map00564)
* Ether lipid metabolism (map00565)
* Metabolic pathways (map01100)
* Biosynthesis of secondary metabolites (map01110)

Modules
* Triacylglycerol biosynthesis (M00089)

Functional classification
* KEGG Orthology (KO) > Brite Hierarchies > Protein families: metabolism > Lipid biosynthesis proteins
* Enzymes > 2. Transferases > 2.3  Acyltransferases > 2.3.1  Transferring groups other than aminoacyl groups > 2.3.1.23  1-acylglycerophosphocholine O-acyltransferase
* Enzymes > 2. Transferases > 2.3  Acyltransferases > 2.3.1  Transferring groups other than aminoacyl groups > 2.3.1.51  1-acylglycerol-3-phosphate O-acyltransferase
* Lipid biosynthesis proteins > Phospholipid acyltransferase > LPAAT/LPLAT

Genes in model organisms
* Saccharomyces cerevisiae (budding yeast): ALE1
* Arabidopsis thaliana (thale cress): LPLAT1, LPLAT2
* Schizosaccharomyces pombe (fission yeast): ale1
* Oryza sativa japonica (Japanese rice): 4330302

Cross-references
* COG: COG5202
* GO: 0003841 0047184
* TC: 2.A.50.2.9 2.A.50.2.10

References
* Tamaki H et al. LPT1 encodes a membrane-bound O-acyltransferase involved in the acylation of lysophospholipids in the yeast Saccharomyces cerevisiae. J Biol Chem 282:34288-98 (2007) doi:10.1074/jbc.M704509200
* Benghezal M et al. SLC1 and SLC4 encode partially redundant acyl-coenzyme A 1-acylglycerol-3-phosphate O-acyltransferases of budding yeast. J Biol Chem 282:30845-55 (2007) doi:10.1074/jbc.M702719200
* Stahl U et al. A family of eukaryotic lysophospholipid acyltransferases with broad specificity. FEBS Lett 582:305-9 (2008) doi:10.1016/j.febslet.2007.12.020
